MNXR166990: botryococcene C-methyltransferase

Reaction: S-adenosyl-L-homocysteine (MNXM1102167) + H(+) (MNXM1) + 3,20-dimethyl-1,2,21,22-tetradehydro-2,3,20,21-tetrahydrobotryococcene (MNXM741665) = 3-methyl-1,2-didehydro-2,3-dihydrobotryococcene (MNXM1104157) + S-adenosyl-L-methionine (MNXM1363767)
Mass and charge balanced.
Compounds:
- S-adenosyl-L-homocysteine (MNXM1102167; chebi:57856), C14H20N6O5S, charge 0, SMILES NC1=NC=NC2=C1N=CN2[C@@H]1O[C@H](CSCC[C@H]([NH3+])C(=O)[O-])[C@@H](O)[C@H]1O
- H(+) (MNXM1; mnx:PROTON), H, charge 1, SMILES [H+]
- 3,20-dimethyl-1,2,21,22-tetradehydro-2,3,20,21-tetrahydrobotryococcene (MNXM741665; chebi:70865), C32H54, charge 0, SMILES C=C[C@@](C)(/C=C/[C@H](C)CC/C=C(\C)CCC(C)C(=C)C)CC/C=C(\C)CCC(C)C(=C)C
- 3-methyl-1,2-didehydro-2,3-dihydrobotryococcene (MNXM1104157; chebi:70863), C31H52, charge 0, SMILES C=C[C@@](C)(/C=C/[C@H](C)CC/C=C(\C)CCC=C(C)C)CC/C=C(\C)CCC(C)C(=C)C
- S-adenosyl-L-methionine (MNXM1363767; chebi:59789), C15H23N6O5S, charge 1, SMILES C[S+](CC[C@H]([NH3+])C(=O)[O-])C[C@H]1O[C@@H](N2C=NC3=C2N=CN=C3N)[C@H](O)[C@@H]1O
EC numbers: 2.1.1.263 (botryococcene C-methyltransferase)

The same reaction in each source database:
- KEGG R10198: S-Adenosyl-L-methionine + 20-Methyl-21,22-didehydro-20,21-dihydrobotryococcene <=> S-Adenosyl-L-homocysteine + 3,20-Dimethyl-1,2,21,22-tetradehydro-2,3,20,21-tetrahydrobotryococcene
- MetaCyc RXN-14259: S-adenosyl-L-methionine + isoshowacene => 3,20-dimethyl-1,2,21,22-tetradehydro-2,3,20,21-tetrahydrobotryococcene + S-adenosyl-L-homocysteine + H+
- Rhea 34671: 3-methyl-1,2-didehydro-2,3-dihydrobotryococcene + S-adenosyl-L-methionine = 3,20-dimethyl-1,2,21,22-tetradehydro-2,3,20,21-tetrahydrobotryococcene + S-adenosyl-L-homocysteine + H(+)
- ModelSEED rxn40075: S-Adenosyl-L-methionine + 20-Methyl-21,22-didehydro-20,21-dihydrobotryococcene = S-Adenosyl-homocysteine + H+ + 3,20-Dimethyl-1,2,21,22-tetradehydro-2,3,20,21-tetrahydrobotryococcene
- ModelSEED rxn46881: S-Adenosyl-L-methionine + 20-methyl-21,22-didehydro-20,21-dihydrobotryococcene = S-Adenosyl-homocysteine + H+ + dimethylbotryococcene
